Pathway figure: Diagram showing the effect of obesity and T2DM on the molecular pathways leading to skeletal muscle atrophy and involvement of NGF
Paper: Targeting Molecular Mechanisms of Obesity- and Type 2 Diabetes Mellitus-Induced Skeletal Muscle Atrophy with Nerve Growth Factor. Lauren Jun, et al. Int J Mol Sci. 2024 Apr;25(8). PMC11050157, F6
Candidate Homo sapiens genes, from OCR of the figure and alias matching: NGF, AKT1, AKT2, AKT3, FOXO1, FOXO3, FOXO4, FOXO6, TRIM63, PSMA1, PSMA2, PSMA3, PSMA4, PSMA5, PSMA6, PSMA7, PSMA8, PSMB1, PSMB10, PSMB2, PSMB3, PSMB4, PSMB5, PSMB6, PSMB7, PSMB8, PSMB9, PSMC1, PSMC2, PSMC3, PSMC4, PSMC5, PSMC6, PSMD1, PSMD10, PSMD11, PSMD12, PSMD13, PSMD14, PSMD2, PSMD3, PSMD4, PSMD5, PSMD6, PSMD7, PSMD8, PSMD9, PSME1, PSME2, PSME3, PSMF1, SEM1, USP5, HMBS, MAP1LC3B, ALPP, ATHS, SLPI, CCL27, ATRNL1, PDLIM3, NAT10, ASRGL1, GTF2H1, SQSTM1, KHDRBS1, NUP62, DCTN4

Caption: Diagram showing the effect of obesity and T2DM on the molecular pathways leading to skeletal muscle atrophy and involvement of NGF. An increased level of myostatin leads to the translocation of FoxO1 transcription factor, which induces muscle degeneration by increasing MuRF1, p62, and LC3BII. NGF inhibits the action of myostatin and enhances phosphorylation of Akt protein which then inhibits the translocation of FoxO1 into the nucleus. Moreover, NGF promotes muscle cell regeneration by increasing the level of cyclin D1. Arrows represent stimulation; blocked lines represent inhibition
